MNXR95150: Assumed Passive Diffusion into Extracellular Space

Reaction: aminoacetone [side 1] = aminoacetone [side 2]
Mass and charge balanced. Transport between compartments.

The same reaction in each source database:
- BiGG AACTte (Assumed Passive Diffusion into Extracellular Space): Aminoacetone [cytosol] = Aminoacetone [extracellular]
- BiGG AACTtm (Aminoacetone transport (mitochondrial)): Aminoacetone [cytosol] = Aminoacetone [mitochondrion]
- BiGG EX_aact_e (Exchange of Ammonioacetone): Aminoacetone [model boundary] = Aminoacetone [extracellular]
- ModelSEED rxn32908 (TR_met196_c_v): Aminoacetone [inside] = Aminoacetone [outside]
- VMH AACTte: ammonioacetone [extracellular] => ammonioacetone [cytosol]
- VMH AACTtm: ammonioacetone [mitochondrion] => ammonioacetone [cytosol]
